MNXR178591: RXN4LZ-39.c

Reaction: S-adenosyl-L-homocysteine + CPD4LZ-25 = DIACYLGLYCEROL + S-adenosyl-L-methionine
Not balanced or not checked.
Compounds:
- S-adenosyl-L-homocysteine (MNXM1102167; chebi:57856), C14H20N6O5S, charge 0, SMILES NC1=NC=NC2=C1N=CN2[C@@H]1O[C@H](CSCC[C@H]([NH3+])C(=O)[O-])[C@@H](O)[C@H]1O
- CPD4LZ-25 (MNXM507094; seedM:cpd28889)
- DIACYLGLYCEROL (MNXM1108365; seedM:cpd26855), C5H6O5*2, charge 0, SMILES [*]C(=O)OCC(CO)OC([*])=O
- S-adenosyl-L-methionine (MNXM1363767; chebi:59789), C15H23N6O5S, charge 1, SMILES C[S+](CC[C@H]([NH3+])C(=O)[O-])C[C@H]1O[C@@H](N2C=NC3=C2N=CN=C3N)[C@H](O)[C@@H]1O

The same reaction in each source database:
- ModelSEED rxn28875 (RXN4LZ-39.c): S-Adenosyl-L-methionine + DIACYLGLYCEROL = S-Adenosyl-homocysteine + CPD4LZ-25
